Recon3D flux-consistent model: Transport, extracellular (part 17 of 20)
Organism: Homo sapiens
2652 reactions and 291 genes.

- N-Methylsalsolinol [cytosol] ⇌ N-Methylsalsolinol [extracellular space]. Facilitated Diffusion Through Uniport Oct2 into Extracellular Space, encoded by SLC22A2. PMID 17460754. evidence for uptake in kidney and neuroblastoma cells by the OCT2 transporter (encoded by solute carrier (SLC) 22A2 gene)
- H+ [cytosol] + N-Methylsalsolinol [cytosol] ⇌ H+ [extracellular space] + N-Methylsalsolinol [extracellular space]. Transport by Pmat Transporter into Extracellular Space (EC 3.6.3.44), encoded by SLC29A4. PMID 26376205. evidence for uptake in vitro in kidney cells, probably through the PMAT transporter using proton gradient
- (-)-Salsolinol [cytosol] ⇌ (-)-Salsolinol [extracellular space]. Facilitated Diffusion Through Uniport Oct2 into Extracellular Space (EC 3.6.3.44), encoded by SLC22A2. PMID 17460754. evidence for uptake in kidney and neuroblastoma cells by the OCT2 transporter (encoded by solute carrier (SLC) 22A2 gene)
- H+ [extracellular space] + 2-Oxobutanoate [extracellular space] ⇌ H+ [cytosol] + 2-Oxobutanoate [cytosol]. Transport by Monocarboxylate Transporter-2 into Extracellular Space, encoded by SLC16A7. PMID 9786900. Proton-coupled monocarboxylate transporter. Catalyzes the rapid transport across the plasma membrane of many monocarboxylates such as lactate, pyruvate, branched-chain oxo acids derived from leucine, valine and isoleucine, and the ketone bodies acetoacetate, beta-hydroxybutyrate and acetate.
- H2O [cytosol] + ATP [cytosol] + Protoporphyrin [cytosol] → H+ [cytosol] + ADP [cytosol] + Orthophosphate [cytosol] + Protoporphyrin [extracellular space]. Transport by ABCg2 into Extracellular Space (EC 3.6.3.44), encoded by ABCG2. PMID 20705604. ABCG2 strongly interacts with heme, hemin, PPIX, ZnPPIX, CoPPIX, and much less efficiently with pheophorbide a, but not with vitamin B12."
- H+ [cytosol] + Tyramine [cytosol] ⇌ H+ [extracellular space] + Tyramine [extracellular space]. Tyraminium Proton Symport, Cytosol (EC 3.6.3.44), encoded by SLC29A4. PMID 16099839. Also known as PMAT.
- Tyramine [cytosol] ⇌ Tyramine [extracellular space]. Tyraminium Transport, Cytosol (EC 3.6.3.44), encoded by SLC22A1 or SLC22A2 or SLC22A3. PMID 16722235. OCT1 and OCT2 expressed in  liver and kidney, respectively. OCT3 broader distribution. Also known as SLC22A1-3.
- H+ [cytosol] + Tryptamine [cytosol] ⇌ H+ [extracellular space] + Tryptamine [extracellular space]. Tryptaminium Transport, Cytosol, encoded by SLC29A4. PMID 16099839, 22396231. Also known as PMAT.
- Sodium [extracellular space] + Selenomethionine [extracellular space] → Sodium [cytosol] + Selenomethionine [cytosol]. Transport in via Sodium Symport into Extracellular Space, encoded by SLC38A1 or SLC6A14 or SLC38A2 or SLC22A5 or (SLC6A19 and CLTRN) or (SLC6A19 and ACE2). PMID 2723818. The results of the present study unequivocally prove the existence of a common Na+-dependent transport mechanism for Se-Met and Met in the jejunal BBM. SeMet and Met were actively transported across the BBM by a mechanism specific for neutral amino acids.
- Selenomethionine [extracellular space] ⇌ Selenomethionine [cytosol]. Assumed Passive Diffusion into Extracellular Space, no gene assigned. no evidence found for specific transporter
- H2O [cytosol] + ATP [cytosol] + 18R-Hydroxy-5Z,8Z,11Z,14Z,16E-Eicosapentaenoic Acid [cytosol] → H+ [cytosol] + ADP [cytosol] + Orthophosphate [cytosol] + 18R-Hydroxy-5Z,8Z,11Z,14Z,16E-Eicosapentaenoic Acid [extracellular space]. Transport (ATP-Dependent) into Extracellular Space (EC 3.6.3.44), encoded by ABCC4 or ABCC1. PMID 18353444, 23945567.
- H2O [cytosol] + ATP [cytosol] + (+-)-5-Hydroxy-6E,8Z,11Z,14Z,17Z-Eicosapentaenoic Acid [cytosol] → H+ [cytosol] + ADP [cytosol] + Orthophosphate [cytosol] + (+-)-5-Hydroxy-6E,8Z,11Z,14Z,17Z-Eicosapentaenoic Acid [extracellular space]. Transport (ATP-Dependent) into Extracellular Space, encoded by ABCC4 or ABCC1. PMID 18353444, 23945567.
- H2O [cytosol] + ATP [cytosol] + 5,15-Dihydroxyeicosatetraenoic Acid [cytosol] → H+ [cytosol] + ADP [cytosol] + Orthophosphate [cytosol] + 5,15-Dihydroxyeicosatetraenoic Acid [extracellular space]. Transport (ATP-Dependent) into Extracellular Space (EC 3.6.3.44), encoded by ABCC4 or ABCC1. PMID 18353444, 23945567.
- H2O [cytosol] + ATP [cytosol] + 15-Deoxy-Prostaglandin J2 [cytosol] → H+ [cytosol] + ADP [cytosol] + Orthophosphate [cytosol] + 15-Deoxy-Prostaglandin J2 [extracellular space]. Transport (ATP-Dependent) into Extracellular Space, encoded by ABCC4 or ABCC1. PMID 12835412, 18353444.
- H2O [cytosol] + ATP [cytosol] + 11-Dehydrothromboxane B2 [cytosol] → H+ [cytosol] + ADP [cytosol] + Orthophosphate [cytosol] + 11-Dehydrothromboxane B2 [extracellular space]. Transport (ATP-Dependent) into Extracellular Space (EC 3.6.3.44), encoded by ABCC4 or ABCC1. PMID 12835412, 18353444.
- Quinonoid Dihydrobiopterin [extracellular space] ⇌ Quinonoid Dihydrobiopterin [cytosol]. Transport by Ent1/Ent2 into Extracellular Space, encoded by SLC29A2 or SLC29A1. PMID 20956085. The molecular basis of BH(2), and BH(4) across the plasma membrane is ENT2. hENT1 could also transport the pterins but less efficiently.  PMID: 20956085"
- H2O [cytosol] + ATP [cytosol] + Sphingosine 1-Phosphate [cytosol] → H+ [cytosol] + ADP [cytosol] + Orthophosphate [cytosol] + Sphingosine 1-Phosphate [extracellular space]. Export Mediated by ATP Binding Cassette (ABC) Transporters (EC 3.6.3.44), encoded by ABCC1 or ABCA1. evidenced in mast cells (ABCC1), astrocytes (ABCA1), endothelial cells (ABCA1 & ABCC1) but not in erythrocytes
- Trimethylenediaminium [cytosol] ⇌ Trimethylenediaminium [extracellular space]. Facilitated Diffusion Through Uniport Octs Transporters into Extracellular Space, encoded by SLC22A1 or SLC22A2 or SLC22A3. PMID 23458604, 21128598. inferred from putrescine (whose strucutre is close to 1,3-diaminopropane) and polyamins transport : carrier-mediated transport for polyamins
- (3,4-Dihydroxyphenyl)Acetate [cytosol] ⇌ (3,4-Dihydroxyphenyl)Acetate [extracellular space]. (3, 4-Dihydroxyphenyl)Acetate (Dopac) Transport, Cytosol, encoded by SLC22A8 or SLC22A6. PMID 14737013. Greater uptake with OAT3 compared to OAT1. Also knnown as OAT3 (SLC22A8) and OAT1 (SLC22A6).
- 3,4-Dihydroxymandelate [cytosol] ⇌ 3,4-Dihydroxymandelate [extracellular space]. 3, 4-Dihydroxymandelate Transport, Cytosol, encoded by SLC22A8 or SLC22A6. PMID 14737013. Greater uptake with OAT3 compared to OAT1. Also knnown as OAT3 (SLC22A8) and OAT1 (SLC22A6).
- 5-Methoxytryptophol [cytosol] ⇌ 5-Methoxytryptophol [extracellular space]. 5-Methoxytryptophol Transport, Cytosol, encoded by SLC22A8 or SLC22A6. PMID 14737013. Greater uptake with OAT1 compared to OAT3. Also knnown as OAT3 (SLC22A8) and OAT1 (SLC22A6). Secretion of CE620 5also occur.
- Calcitriol [extracellular space] → Calcitriol [cytosol]. Transport As Vitamin D, encoded by SCARB1 or CD36 or NPC1L1. As per 25HVITD2tin, simple diffusion of the free form of c. through the membrane. Uptake through LDL receptor. In addition, SR-BI (SCARB1, GeneID: 949), FAT (CD36, GeneID: 948) and NPC1L1 (NPC1L1, GeneID: 29881) are involved in the intestinal uptake of vitamin D (Reboul et al., 2011).
- Isobutyrylglycine [cytosol] → Isobutyrylglycine [extracellular space]. Transport of Isobutyrylglycine into Extracellular Space, no gene assigned. PMID 20836999. Following accumulation of acylcarnitines C5DC and C4, of 3-hydroxyglutaric acid and isobutyrylglycine in body fluids, sequence analysis in the GCDH gene revealed homozygosity for a missense mutation in exon 6, c.482G>A, p.Arg161Gln, which had been reported in GA1 before. No evidence found for such reaction, but detected in urine (HMDB00730).
- N-Acetyl-L-Cysteine [cytosol] ⇌ N-Acetyl-L-Cysteine [extracellular space]. Transport of N-Acetyl-L-Cysteine into Extracellular Space, no gene assigned. NAC (N-acetyl-L-cysteine), however, is a membrane-permeable cysteine precursor that does not require active transport and delivers cysteine to the cell in a unique way (Fig. 1) (Sen 1997). After free NAC enters a cell, it is rapidly hydrolyzed to release cysteine, a precursor of GSH. GSH is synthesized by the coactions of c-glutamylcysteine synthetase and GSH synthetase. The synthesis of GSH is limited by the availability of substrates
- 4-Hydroxybenzoate [cytosol] → 4-Hydroxybenzoate [extracellular space]. Transport of 4-Hydroxybenzoate, Extracellular Space, no gene assigned. No evidence found for such reaction, so diffusion assumed.
- Succinic Semialdehyde [cytosol] ⇌ Succinic Semialdehyde [extracellular space]. Transport of Succinic Semialdehyde, Extracellular Space, no gene assigned. No evidence found for such reaction, so diffusion assumed.
- H2O [cytosol] + ATP [cytosol] + 15R-Hydroxy-5Z,8Z,11Z,13E,17Z-Eicosapentaenoic Acid [cytosol] → H+ [cytosol] + ADP [cytosol] + Orthophosphate [cytosol] + 15R-Hydroxy-5Z,8Z,11Z,13E,17Z-Eicosapentaenoic Acid [extracellular space]. Transport of 15(R)-HEPE, Extracellular Space, Active Transport (EC 3.1.2.2), no gene assigned. PMID 24653705, 9831619, 5555776, 23104810. Energy required for efflux of long chain fatty acids. We surmised that E. coli already possesses the ability to secrete FFA via native drug efflux pumps or other transport machinery and sought to identify the genes responsible in this study such that they could be overexpressed to allow improved production of FFA.
- Ecgoninium Methyl Ester [cytosol] ⇌ Ecgoninium Methyl Ester [extracellular space]. Transport of Succinic Semialdehyde, Extracellular Space, no gene assigned. No evidence found for such reaction, so diffusion assumed.
- H2O [cytosol] + ATP [cytosol] + 12 Hydroxy Arachidonic Acid [cytosol] → H+ [cytosol] + ADP [cytosol] + Orthophosphate [cytosol] + 12 Hydroxy Arachidonic Acid [extracellular space]. Transport of 12 Hydroxy Arachidonic Acid, Extracellular Space, Active Transport, no gene assigned. PMID 9831619, 5555776, 23104810. Energy required for efflux of long chain fatty acids. We surmised that E. coli already possesses the ability to secrete FFA via native drug efflux pumps or other transport machinery and sought to identify the genes responsible in this study such that they could be overexpressed to allow improved production of FFA.
- H2O [cytosol] + ATP [cytosol] + 18 Hydroxy Arachidonic Acid [cytosol] → H+ [cytosol] + ADP [cytosol] + Orthophosphate [cytosol] + 18 Hydroxy Arachidonic Acid [extracellular space]. Transport of 18 Hydroxy Arachidonic Acid, Extracellular Space, Active Transport, no gene assigned. PMID 9831619, 5555776, 23104810. Energy required for efflux of long chain fatty acids. We surmised that E. coli already possesses the ability to secrete FFA via native drug efflux pumps or other transport machinery and sought to identify the genes responsible in this study such that they could be overexpressed to allow improved production of FFA.
- Squalene [cytosol] → Squalene [extracellular space]. Transport of Squalene, Extracellular Space, within Chylomicron, no gene assigned. PMID 10998465. Lipids, retinyl palmitate, squalene and non-cholesterol sterols were measured at baseline and after 3, 4, 6, 9, 12 and 24 h postprandially in plasma, chylomicron, VLDL and VLDL bottom and, in six randomly chosen subjects, also in IDL, LDL and HDL. In the fasting samples, squalene was mainly transported in LDL and HDL, whereas in squalene-supplemented postprandium most of squalene was carried in the triglyceride-rich lipoproteins. Postprandial squalene and retinyl palmitate curves closely resembled each other. After the squalene-enriched dietary fat load, squalene was significantly increased co
- H+ [extracellular space] + D-Ornithine [cytosol] ⇌ H+ [cytosol] + D-Ornithine [extracellular space]. Transport of Ornithine, Extracellular Space, no gene assigned. PMID 12807890. Two isoforms of the human ornithine carrier, ORC1 and ORC2, have been identified by overexpression of the proteins in bacteria and by study of the transport properties of the purified proteins reconstituted into liposomes. Both transport L-isomers of ornithine, lysine, arginine, and citrulline by exchange and by unidirectional mechanisms, and they are inactivated by the same inhibitors. ORC2 has a broader specificity than ORC1, and L- and D-histidine, L-homoarginine, and D-isomers of ornithine, lysine, and ornithine are all substrates. Both proteins are expressed in a wide range of human tissu
- D-Ornithine [cytosol] ⇌ D-Ornithine [extracellular space]. HMR 9180, no gene assigned.
- 5-Guanidino-2-Oxopentanoic Acid [cytosol] ⇌ 5-Guanidino-2-Oxopentanoic Acid [extracellular space]. Transport of 5-Guanidino-2-Oxopentanoic Acid, Extracellular, no gene assigned. No evidence found for such reaction, so diffusion assumed.
- H2O [cytosol] + ATP [cytosol] + 3Beta-Hydroxyandrost-5-En-17-One [cytosol] → H+ [cytosol] + ADP [cytosol] + Orthophosphate [cytosol] + 3Beta-Hydroxyandrost-5-En-17-One [extracellular space]. Transport of 3Beta-Hydroxyandrost-5-En-17-One, no gene assigned. PMID 15448171. transport mechanism similar to dheas is assumed. These results suggest that although BCRP is expressed at the BBB it plays a minor role in active efflux transport of DHEAS and mitoxantrone out of brain and that one or more GF120918-sensitive efflux transporters distinct from BCRP or P-gp contributes to the brain efflux of DHEAS and mitoxantrone.
- H2O [cytosol] + ATP [cytosol] + Estrone [cytosol] → H+ [cytosol] + ADP [cytosol] + Orthophosphate [cytosol] + Estrone [extracellular space]. Transport of Estrone, Extracellular, no gene assigned. PMID 15290871, 11105986. Our studies indicate that several sex-steroid hormones are substrates for P-gp-mediated transport and are also able to induce P-gp expression at both the protein and mRNA level in vitro. Stimulation of P-gp ATPase catalytic activity by steroid hormones was also observed, suggesting physical interactions and identifying a need for further investigations to understand the in vivo effects of endogenous and synthetic steroid hormones on the expression and function of P-gp. Transport mechsniam similar to estrone-sulphate is assumed.
- H2O [cytosol] + ATP [cytosol] + 2-Hydroxyestrone [cytosol] → H+ [cytosol] + ADP [cytosol] + Orthophosphate [cytosol] + 2-Hydroxyestrone [extracellular space]. Transport of 2-Hydroxyestrone, Extracellular, no gene assigned. PMID 15290871, 11105986. Our studies indicate that several sex-steroid hormones are substrates for P-gp-mediated transport and are also able to induce P-gp expression at both the protein and mRNA level in vitro. Stimulation of P-gp ATPase catalytic activity by steroid hormones was also observed, suggesting physical interactions and identifying a need for further investigations to understand the in vivo effects of endogenous and synthetic steroid hormones on the expression and function of P-gp. Transport mechsniam similar to estrone-sulphate is assumed.
- Cholest-5-En-3Beta-Yl Hexadecanoate [cytosol] → Cholest-5-En-3Beta-Yl Hexadecanoate [extracellular space]. Transport of Cholesterol-Ester-Palm, Extracellular Space, within Lipoproteins, no gene assigned. PMID 10998465. Lipids, retinyl palmitate, squalene and non-cholesterol sterols were measured at baseline and after 3, 4, 6, 9, 12 and 24 h postprandially in plasma, chylomicron, VLDL and VLDL bottom and, in six randomly chosen subjects, also in IDL, LDL and HDL. In the fasting samples, squalene was mainly transported in LDL and HDL, whereas in squalene-supplemented postprandium most of squalene was carried in the triglyceride-rich lipoproteins. Postprandial squalene and retinyl palmitate curves closely resembled each other. After the squalene-enriched dietary fat load, squalene was significantly increased co
- (24S)-24-Hydroxycholesterol [cytosol] → (24S)-24-Hydroxycholesterol [extracellular space]. Transport of (24S)-24-Hydroxycholesterol, Extracellular Space, within Lipoproteins, no gene assigned. PMID 10998465. Lipids, retinyl palmitate, squalene and non-cholesterol sterols were measured at baseline and after 3, 4, 6, 9, 12 and 24 h postprandially in plasma, chylomicron, VLDL and VLDL bottom and, in six randomly chosen subjects, also in IDL, LDL and HDL. In the fasting samples, squalene was mainly transported in LDL and HDL, whereas in squalene-supplemented postprandium most of squalene was carried in the triglyceride-rich lipoproteins. Postprandial squalene and retinyl palmitate curves closely resembled each other. After the squalene-enriched dietary fat load, squalene was significantly increased co
- 27-Hydroxycholesterol [cytosol] → 27-Hydroxycholesterol [extracellular space]. Transport of 26-Hydroxycholesterol, Extracellular Space, within Lipoproteins, no gene assigned. PMID 10998465. Lipids, retinyl palmitate, squalene and non-cholesterol sterols were measured at baseline and after 3, 4, 6, 9, 12 and 24 h postprandially in plasma, chylomicron, VLDL and VLDL bottom and, in six randomly chosen subjects, also in IDL, LDL and HDL. In the fasting samples, squalene was mainly transported in LDL and HDL, whereas in squalene-supplemented postprandium most of squalene was carried in the triglyceride-rich lipoproteins. Postprandial squalene and retinyl palmitate curves closely resembled each other. After the squalene-enriched dietary fat load, squalene was significantly increased co
- 25-Hydroxycholesterol [cytosol] → 25-Hydroxycholesterol [extracellular space]. Transport of 25-Hydroxycholesterol, Extracellular Space, within Lipoproteins, no gene assigned. PMID 10998465. Lipids, retinyl palmitate, squalene and non-cholesterol sterols were measured at baseline and after 3, 4, 6, 9, 12 and 24 h postprandially in plasma, chylomicron, VLDL and VLDL bottom and, in six randomly chosen subjects, also in IDL, LDL and HDL. In the fasting samples, squalene was mainly transported in LDL and HDL, whereas in squalene-supplemented postprandium most of squalene was carried in the triglyceride-rich lipoproteins. Postprandial squalene and retinyl palmitate curves closely resembled each other. After the squalene-enriched dietary fat load, squalene was significantly increased co
- Desmosterol [cytosol] → Desmosterol [extracellular space]. Transport of Desmosterol, Extracellular Space, within Lipoproteins, no gene assigned. PMID 10998465. Lipids, retinyl palmitate, squalene and non-cholesterol sterols were measured at baseline and after 3, 4, 6, 9, 12 and 24 h postprandially in plasma, chylomicron, VLDL and VLDL bottom and, in six randomly chosen subjects, also in IDL, LDL and HDL. In the fasting samples, squalene was mainly transported in LDL and HDL, whereas in squalene-supplemented postprandium most of squalene was carried in the triglyceride-rich lipoproteins. Postprandial squalene and retinyl palmitate curves closely resembled each other. After the squalene-enriched dietary fat load, squalene was significantly increased co
- Cholesterol Sulfate [cytosol] → Cholesterol Sulfate [extracellular space]. Transport of Cholesterol Sulfate, Extracellular Space, within Lipoproteins, no gene assigned. PMID 10998465. Lipids, retinyl palmitate, squalene and non-cholesterol sterols were measured at baseline and after 3, 4, 6, 9, 12 and 24 h postprandially in plasma, chylomicron, VLDL and VLDL bottom and, in six randomly chosen subjects, also in IDL, LDL and HDL. In the fasting samples, squalene was mainly transported in LDL and HDL, whereas in squalene-supplemented postprandium most of squalene was carried in the triglyceride-rich lipoproteins. Postprandial squalene and retinyl palmitate curves closely resembled each other. After the squalene-enriched dietary fat load, squalene was significantly increased co
- Sodium [extracellular space] + 3-Iodo-L-Tyrosine [cytosol] ⇌ Sodium [cytosol] + 3-Iodo-L-Tyrosine [extracellular space]. Transport of 3-Iodo-L-Tyrosine, no gene assigned. Exogenous free iodotyrosine inhibits iodide transport through the sequential intracellular events. Our findings suggest that iodotyrosine regulates iodide transport through the following sequential intracellular events: TSH-dependent iodotyrosine transport into the thyroid cell
- Sodium [extracellular space] + 3,5-Diiodo-L-Tyrosine [cytosol] ⇌ Sodium [cytosol] + 3,5-Diiodo-L-Tyrosine [extracellular space]. Transport of 3, 5-Diiodo-L-Tyrosine, no gene assigned. Exogenous free iodotyrosine inhibits iodide transport through the sequential intracellular events. Our findings suggest that iodotyrosine regulates iodide transport through the following sequential intracellular events: TSH-dependent iodotyrosine transport into the thyroid cell
- 13-Cis-Retinoate [cytosol] ⇌ 13-Cis-Retinoate [extracellular space]. Transport of 13-Cis-Retinoate, no gene assigned. No evidence found for such reaction, so diffusion assumed.
- 9-Cis-Retinoate [cytosol] ⇌ 9-Cis-Retinoate [extracellular space]. Transport of 9-Cis-Retinoate, no gene assigned. No evidence found for such reaction, so diffusion assumed.
- 2,5-Dihydroxybenzoate [cytosol] ⇌ 2,5-Dihydroxybenzoate [extracellular space]. 2, 5-Dihydroxybenzoate Diffusion, Cytosol, no gene assigned. hydrophobic molecule aids diffusion across membrane
- Formyl-N-Acetyl-5-Methoxykynurenamine [cytosol] ⇌ Formyl-N-Acetyl-5-Methoxykynurenamine [extracellular space]. Formyl-N-Acetyl-5-Methoxykynurenamine Diffusion, Cytosol, no gene assigned. Alliphatic metabolite, like melatonin, which facilitates passive diffusion across cell membranes. Melatonin derivative, therefore, mostly synthsied by the pineal gland and released through passive diffusion.
- Peroxynitrite [cytosol] ⇌ Peroxynitrite [extracellular space]. Peroxynitrite Diffusion, Cytosol, no gene assigned. PMID 19267456. Small molecule allows diffusion
- Homocysteine Thiolactone [cytosol] ⇌ Homocysteine Thiolactone [extracellular space]. Transport of HomocysteineThiolactone, no gene assigned. PMID 22406444. Freely diffuses.
- H2O [cytosol] + ATP [cytosol] + Gamma-L-Glutamyl-L-Cysteine [cytosol] → H+ [cytosol] + ADP [cytosol] + Orthophosphate [cytosol] + Gamma-L-Glutamyl-L-Cysteine [extracellular space]. Transport (ATP-Dependent) into Extracellular Space, no gene assigned. PMID 12897433. ATP depedent transport
- Melatonin [cytosol] → Melatonin [extracellular space]. Melatonin Diffusion, Cytosol, no gene assigned. PMID 15649735. Alliphatic metabolite which facilitates passive diffusion across cell membranes.Largely synthsied by the pineal gland and released through passive diffusion. Secretion of melatonin is proposed to also occurs in other tissues.
- 6-Hydroxymelatonin [cytosol] → 6-Hydroxymelatonin [extracellular space]. 6-Hydroxymelatonin Diffusion, Cytosol, no gene assigned. Alliphatic metabolite, like melatonin, which facilitates passive diffusion across cell membranes. Melatonin derivative and synthsied by the pineal gland and released through passive diffusion.
- Picolinic Acid [cytosol] ⇌ Picolinic Acid [extracellular space]. Assumed Passive Diffusion into Extracellular Space, no gene assigned. no evidence found for specific transporter
- Uroporphyrin I [cytosol] ⇌ Uroporphyrin I [extracellular space]. Assumed Passive Diffusion into Extracellular Space, no gene assigned. no evidence found for specific transporter
- Porphobilinogen [cytosol] ⇌ Porphobilinogen [extracellular space]. Assumed Passive Diffusion into Extracellular Space, no gene assigned. no evidence found for specific transporter
- (R)-Propane-1,2-Diol [cytosol] ⇌ (R)-Propane-1,2-Diol [extracellular space]. Assumed Passive Diffusion into Extracellular Space, no gene assigned. no evidence found for specific transporter
- S-Adenosylmethioninamine [cytosol] ⇌ S-Adenosylmethioninamine [extracellular space]. Assumed Passive Diffusion into Extracellular Space, no gene assigned. PMID 12031851. This is a clear indication for a competitive mode of interaction suggesting that SAM is accepted as transport substrate and hence may use equilibrative nucleoside carrier systems to cross the BBB.
- L-Xylulose [cytosol] ⇌ L-Xylulose [extracellular space]. Assumed Passive Diffusion into Extracellular Space, no gene assigned. no evidence found for specific transporter
- D-Xylulose [cytosol] ⇌ D-Xylulose [extracellular space]. Assumed Passive Diffusion into Extracellular Space, no gene assigned. no evidence found for specific transporter
- D-Gluconate [cytosol] ⇌ D-Gluconate [extracellular space]. Assumed Passive Diffusion into Extracellular Space, no gene assigned. no evidence found for specific transporter
- Malonic Dialdehyde [cytosol] ⇌ Malonic Dialdehyde [extracellular space]. Assumed Passive Diffusion into Extracellular Space, no gene assigned. PMID 7132582. evidence of concentration dependant uptake in fibroblasts of rats
- Sphingosine [cytosol] ⇌ Sphingosine [extracellular space]. Passive Diffusion into Extracellular Space, no gene assigned. PMID 16009329, 25133174. evidenced in intestinal cells. The mechanism of absorption of sphingosine was studied in human intestinal epithelial cells Caco-2 and HT-29-D4. The experiments were performed below the critical micellar concentration of sphingosine which was evaluated to 6 microM by surface tension measurements. [3H]Sphingosine uptake was not inhibited by Na+-free conditions, ATP depletion, L-cycloserine or methyl-beta-cyclodextrin, consistent with a passive diffusion mechanism independent of lipid raft integrity. Molecular modeling studies suggested that sphingosine can adopt two distinct conformations: a hig
- Imidazol-4-Ylacetate [extracellular space] ⇌ Imidazol-4-Ylacetate [cytosol]. Assumed Passive Diffusion into Extracellular Space, no gene assigned. no evidence found for specific transporter
- Ammonioacetone [extracellular space] ⇌ Ammonioacetone [cytosol]. Assumed Passive Diffusion into Extracellular Space, no gene assigned. no evidence found for specific transporter
- Sphinganine [extracellular space] ⇌ Sphinganine [cytosol]. Passive Diffusion into Extracellular Space, no gene assigned. PMID 16009329, 25133174. evidenced in intestinal cells
- 2-Arachidonoylglycerol [cytosol] ⇌ 2-Arachidonoylglycerol [extracellular space]. Assumed Passive Diffusion into Extracellular Space, no gene assigned. PMID 16808043, 25817877. Passive endocannabinoid membrane transporter (EMT) is likely but not identified. Efficient uptake of these lipids may involve rate-limited simple diffusion, uptake through a putative membrane transporter, or lipid raft-mediated endocytosis depending upon the cell type.
- H2O [cytosol] + ATP [cytosol] + Pristanic Acid [cytosol] → H+ [cytosol] + ADP [cytosol] + Orthophosphate [cytosol] + Pristanic Acid [extracellular space]. Transport (ATP-Dependent) into Extracellular Space, no gene assigned. PMID 9831619, 5555776, 23104810. Energy required for efflux of long chain fatty acids. We surmised that E. coli already possesses the ability to secrete FFA via native drug efflux pumps or other transport machinery and sought to identify the genes responsible in this study such that they could be overexpressed to allow improved production of FFA.
- H2O [cytosol] + ATP [cytosol] + 12,13-Hydroxyoctadec-9(Z)-Enoate [cytosol] → H+ [cytosol] + ADP [cytosol] + Orthophosphate [cytosol] + 12,13-Hydroxyoctadec-9(Z)-Enoate [extracellular space]. Transport (ATP-Dependent) into Extracellular Space, no gene assigned. PMID 9831619, 5555776, 23104810. Energy required for efflux of long chain fatty acids. We surmised that E. coli already possesses the ability to secrete FFA via native drug efflux pumps or other transport machinery and sought to identify the genes responsible in this study such that they could be overexpressed to allow improved production of FFA.
- H2O [cytosol] + ATP [cytosol] + 9,10-Hydroxyoctadec-12(Z)-Enoate [cytosol] → H+ [cytosol] + ADP [cytosol] + Orthophosphate [cytosol] + 9,10-Hydroxyoctadec-12(Z)-Enoate [extracellular space]. Transport (ATP-Dependent) into Extracellular Space, no gene assigned. PMID 9831619, 5555776, 23104810. Energy required for efflux of long chain fatty acids. We surmised that E. coli already possesses the ability to secrete FFA via native drug efflux pumps or other transport machinery and sought to identify the genes responsible in this study such that they could be overexpressed to allow improved production of FFA.
- Lanosterol [cytosol] → Lanosterol [extracellular space]. Transport of Lanosterol, no gene assigned. PMID 10998465. Lipids, retinyl palmitate, squalene and non-cholesterol sterols were measured at baseline and after 3, 4, 6, 9, 12 and 24 h postprandially in plasma, chylomicron, VLDL and VLDL bottom and, in six randomly chosen subjects, also in IDL, LDL and HDL. In the fasting samples, squalene was mainly transported in LDL and HDL, whereas in squalene-supplemented postprandium most of squalene was carried in the triglyceride-rich lipoproteins. Postprandial squalene and retinyl palmitate curves closely resembled each other. After the squalene-enriched dietary fat load, squalene was significantly increased co
- D-Fructose 1,6-Bisphosphate [cytosol] ⇌ D-Fructose 1,6-Bisphosphate [extracellular space]. Transport to Extracellular Space, no gene assigned. evidence of uptake by in cardiomyocytes, epithelial cell, endothelial cell
- Cocaine [extracellular space] ⇌ Cocaine [cytosol]. Transport of Cocaine, no gene assigned. no evidence found for specific transporter
- 5-Amino-2-Oxopentanoic Acid [cytosol] ⇌ 5-Amino-2-Oxopentanoic Acid [extracellular space]. Transport of 5-Amino-2-Oxopentanoic Acid, Extracellular, no gene assigned. no evidence found for specific transporter
- D-Arginine [extracellular space] ⇌ D-Arginine [cytosol]. Transport of D-Arginine, Extracellular, no gene assigned. no evidence found for specific transporter
- Dopamine 4-O-Sulphate [cytosol] → Dopamine 4-O-Sulphate [extracellular space]. Dopamine 4-0-Sulfate Transport (Diffusion), no gene assigned. PMID 23826355. Dopamine sulphate conjugates were found in the human brain microdyalisis and CSF.
- H2O [cytosol] + ATP [cytosol] + Dopamine-4-O-Glucuronide [cytosol] → H+ [cytosol] + ADP [cytosol] + Orthophosphate [cytosol] + Dopamine-4-O-Glucuronide [extracellular space]. Dopamine 4-O-Glucuronide Transport (EC 3.6.3.44), encoded by ABCC1. dopamine glucuronides were found in the CSF
- H2O [cytosol] + ATP [cytosol] + Dopamine-3-O-Glucuronide [cytosol] → H+ [cytosol] + ADP [cytosol] + Orthophosphate [cytosol] + Dopamine-3-O-Glucuronide [extracellular space]. Dopamine 3-O-Glucuronide Transport (EC 3.6.3.44), encoded by ABCC1. PMID 8640791. Dopamine glucuronides were found in the CSF. MRP1 can transport glucuronide conjugates
- H2O [cytosol] + ATP [cytosol] + 5-S-Glutathionyl-L-Dopa [cytosol] → H+ [cytosol] + ADP [cytosol] + Orthophosphate [cytosol] + 5-S-Glutathionyl-L-Dopa [extracellular space]. Transport of 5-S-Glutathionyl-L-Dopa (EC 3.6.3.44), encoded by RALBP1 or ABCC1. PMID 9164836. Compound was found in CSF, so it needs to be secreted. RLIP76 (10928) and MRP1 (4363) are known by being capable to transport glutathione conjugates.
- 5-S-Cysteinyldopa [cytosol] ⇌ 5-S-Cysteinyldopa [extracellular space]. Transport of 5-S-Cysteinyldopa, no gene assigned.
- H2O [cytosol] + ATP [cytosol] + 4-S-Glutathionyl-5,6-Dihydroxyindoline [cytosol] → H+ [cytosol] + ADP [cytosol] + Orthophosphate [cytosol] + 4-S-Glutathionyl-5,6-Dihydroxyindoline [extracellular space]. Transport of 4-S-Glutathionyl-5, 6-Dihydroxyindoline, no gene assigned. This is the final product for elimination
- 5-S-Cysteinyldopamine [cytosol] ⇌ 5-S-Cysteinyldopamine [extracellular space]. Transport of 5-S-Cysteinyldopamine, no gene assigned.
- H2O [cytosol] + ATP [cytosol] + 5-S-Glutathionyl-Dopamine [cytosol] → H+ [cytosol] + ADP [cytosol] + Orthophosphate [cytosol] + 5-S-Glutathionyl-Dopamine [extracellular space]. Transport of 5-S-Glutathionyl-Dopamine (EC 3.6.3.44), encoded by RALBP1 or ABCC1. Comound was found in CSF, so it needs to be secreted. Gsh conjugate is transported out the cells and hydrolyzed by ggt and dipeptidases to the corresponding cys-dopamine. RLIP76 (10928) can  catalyze transport of glutathione conjugates. RLIP76 is a multifunctional protein important for utilizing the energy currency adenosine triphosphate to transport various chemical materials outside
- 6,7-Dihydroxy-1,2,3,4-Tetrahydroisoquinoline [cytosol] ⇌ 6,7-Dihydroxy-1,2,3,4-Tetrahydroisoquinoline [extracellular space]. Transport of 6, 7-Dihydroxy-1, 2, 3, 4-Tetrahydroisoquinoline, no gene assigned. PMID 8420138. It is found in urine so it should be transported.
- 1,2-Dehydrosalsolinol [cytosol] ⇌ 1,2-Dehydrosalsolinol [extracellular space]. Transport of 6, 7-Dihydroxy-1, 2, 3, 4-Tetrahydroisoquinoline, no gene assigned. PMID 8420138. It is found in urine so it should be transported
- Gibberellin A1 [extracellular space] → Gibberellin A1 [lysosome]. Ganglioside Ga1 (Asialo Gm1) Endocytosis, no gene assigned.
- Gd3 [extracellular space] → Gd3 [Golgi apparatus]. Ganglioside Gd3 Endocytosis, no gene assigned.
- Gd3 [extracellular space] → Gd3 [lysosome]. Ganglioside Gd3 Endocytosis, no gene assigned.
- Ganglioside Gm1 [extracellular space] → Ganglioside Gm1 [Golgi apparatus]. Ganglioside Gm1 Endocytosis, no gene assigned.
- Ganglioside Gm1 [extracellular space] → Ganglioside Gm1 [lysosome]. Ganglioside Gm1 Endocytosis, no gene assigned.
- N-Acetyl-Beta-D-Galactosaminyl-(1->4)-[Alpha-N-Acetylneuraminosyl-(2->3)]-Beta-D-Galactosyl-Beta-D-Glucosyl-(1<->1)-Ceramide Anion [extracellular space] → N-Acetyl-Beta-D-Galactosaminyl-(1->4)-[Alpha-N-Acetylneuraminosyl-(2->3)]-Beta-D-Galactosyl-Beta-D-Glucosyl-(1<->1)-Ceramide Anion [Golgi apparatus]. Ganglioside Gm2 Endocytosis, no gene assigned.
- N-Acetyl-Beta-D-Galactosaminyl-(1->4)-[Alpha-N-Acetylneuraminosyl-(2->3)]-Beta-D-Galactosyl-Beta-D-Glucosyl-(1<->1)-Ceramide Anion [extracellular space] → N-Acetyl-Beta-D-Galactosaminyl-(1->4)-[Alpha-N-Acetylneuraminosyl-(2->3)]-Beta-D-Galactosyl-Beta-D-Glucosyl-(1<->1)-Ceramide Anion [lysosome]. Ganglioside Gm2 Endocytosis, no gene assigned.
- Sphingomyelin [Golgi apparatus] → Sphingomyelin [extracellular space]. Vesicle Transport of Sphingomyelin from Golgi to Extracellular, no gene assigned.
- 3,4-Dihydroxyphenylethanol [extracellular space] ⇌ 3,4-Dihydroxyphenylethanol [cytosol]. Transport of 3, 4-Dihydroxyphenylethanol via Passive Diffusion, no gene assigned.
- H2O + 1,2-Diacylglycerol-VLDL-Pool → Fatty-Acid-VLDL-Pool + 1-Acylglycerol-VLDL-Pool in the extracellular space. Lipoprotein Lipase (EC 3.1.1.34), encoded by LPL.
- Nefa-Blood-Pool-In → 0.0017 Adrenic Acid + 0.0137 Arachidonate + 0.0011 Arachidic Acid + 0.0019 Docosapentaenoic Acid + 0.0046 Cervonic Acid, C22:6 N-3 + 0.0001 (4Z,7Z,10Z,13Z,16Z)-Docosa-4,7,10,13,16-Pentaenoic Acid + 0.0025 Dihomo-Gamma-Linolenate + 0.0001 Omega-3-Arachidonic Acid + 0.0001 (9E)-Octadecenoic Acid + 0.2949 Hexadecanoate (N-C16:0) + 0.0686 Hexadecenoate (N-C16:1) + 0.0005 Cerotic Acid + 0.0056 Margaric Acid + 0.0012 Lignocerate + 0.0001 Linoelaidic Acid (All Trans C18:2) + 0.071 Linoleate + 0.0005 Alpha-Linolenate + 0.0048 Gamma-Linolenate + 0.0003 Nervonic Acid + 0.1031 Octadecanoate (N-C18:0) + 0.3746 Octadecenoate (N-C18:1) + 0.003 Pentadecanoic Acid + 0.0001 Stearidonic Acid C18:4, N-3 + 0.0001 6Z,9Z,12Z,15Z,18Z,21Z-Tetracosahexaenoic Acid + 0.0001 9Z,12Z,15Z,18Z,21Z-Tetracosapentaenoic Acid + 0.0001 6Z,9Z,12Z,15Z,18Z-Tetracosapentaenoic Acid + 0.0001 9Z,12Z,15Z,18Z-Tetracosatetraenoic Acid + 0.002 Timnodonic Acid C20:5, N-3 + 0.0283 Tetradecanoic Acid + 0.0001 Vaccenic Acid + 0.0002 13-Docosenoate + 0.0007 Docosanoic Acid + 0.0001 11-Cis-Eicosenoate + 0.0001 9E-Tetradecenoic Acid (N-C14:1) + 0.0034 Dodecanoic Acid + 0.0048 10Z-Heptadecenoic Acid + 0.0016 11Z,14Z-Eicosadienoic Acid + 0.0016 11Z,14Z,17Z-Eicosatrienoic Acid + 0.0001 13Z-Eicosenoic Acid + 0.0001 13Z-Octadecenoic Acid + 0.0001 13Z,16Z-Docosadienoic Acid + 0.0001 7Z-Octadecenoic Acid + 0.0001 7Z-Tetradecenoic Acid + 0.0001 10Z,13Z,16Z,19Z-Docosatetraenoic Acid + 0.0001 10Z,13Z,16Z-Docosatriynoic Acid + 0.0001 12Z,15Z,18Z,21Z-Tetracosatetraenoic Acid + 0.0001 13Z,16Z,19Z-Docosatrienoic Acid + 0.0001 7Z-Hexadecenoic Acid + 0.0001 8Z,11Z-Eicosadienoic Acid + 0.0001 9Z-Eicosenoic Acid + 0.0001 9Z-Heptadecenoic Acid + 0.0001 11Z-Docosenoic Acid + 0.0001 Heneicosanoic Acid + 0.0005 5Z,8Z,11Z-Eicosatrienoic Acid + 0.0001 Nonadecanoic Acid + 0.0001 5Z-Tetradecenoic Acid + 0.0002 Tricosanoic Acid + 0.0001 Tridecanoic Acid + 0.0001 17Z-Hexacosenoic Acid in the extracellular space. HMR 0015, no gene assigned.
- H2O [cytosol] + ATP [cytosol] + 11-Cis-Eicosenoate [extracellular space] → H+ [cytosol] + ADP [cytosol] + Orthophosphate [cytosol] + 11-Cis-Eicosenoate [cytosol]. Transport of 11-Cis-Eicosenoate, Active, encoded by SLC27A1 or SLC27A2 or SLC27A3 or SLC27A4 or SLC27A5 or SLC27A6. PMID 16868315, 17901542, 17495600. fatty acid transport proteins mediate the uptake of long and very long chain fatty acids. These transport proteins are widely distributed and thought to possess fatty acid activating properties. May requires other proteins also.
- H2O [cytosol] + ATP [cytosol] + 11-Cis-Eicosenoate [cytosol] → H+ [cytosol] + ADP [cytosol] + Orthophosphate [cytosol] + 11-Cis-Eicosenoate [extracellular space]. Transport of 11-Cis-Eicosenoate, no gene assigned. PMID 24653705, 9831619, 5555776, 23104810. ABC transport for very long chain fatty acids